Pathway: polypeptide chain elongation
Organism: Thermoanaerobacter sp. (strain X514)

Class: Protein biosynthesis

Member: Elongation factor P, gene efp (Teth514_1523), UniProt B0K0T5
  Location: Cytoplasm
  Function: Involved in peptide bond synthesis. Stimulates efficient translation and peptide-bond synthesis on native or reconstituted 70S ribosomes in vitro. Probably functions indirectly by altering the affinity of the ribosome for aminoacyl-tRNA, thus increasing their reactivity as acceptors for peptidyl transferase.
  Evidence for the pathway: by sequence model
